Pathway: N(7)-methylguanine-tRNA biosynthesis
Organism: Paraburkholderia xenovorans (strain LB400)

Class: tRNA modification

Member: tRNA (guanine-N(7)-)-methyltransferase, gene trmB (Bxeno_A3537), UniProt Q13V14, EC 2.1.1.33
  guanosine(46) in tRNA + S-adenosyl-L-methionine = N(7)-methylguanosine(46) in tRNA + S-adenosyl-L-homocysteine [RHEA:42708]
  Function: Catalyzes the formation of N(7)-methylguanine at position 46 (m7G46) in tRNA.
  Evidence for the pathway: by sequence model
